EC 1.5.3.26: fructosyl amine oxidase (fructosamine-forming)

Reaction catalysed:
- an N-(1-deoxy-beta-D-fructopyranos-1-yl)amine + O2 + H2O = (1-deoxy-D-fructos-1-yl)amine + an aldehyde + H2O2
Comments:
- Reducing sugars such as glucose react with amino groups in proteins via the spontaeous Maillard reaction, forming an unstable product that undergoes spontaneous rearrangement to a keto amine compound.
- These reactions are known as glycation reactions, and the stable products are known as Amadori products.
- This enzyme, characterized from a Pseudomonas sp. strain, cleaves the Amadori products at the alkylamine bond.
- All other known fructosyl amine oxidases cleave the ketoamine bond (cf. EC 1.5.3.25).
Class: Oxidoreductases (EC 1.-.-.-) > Acting on the CH-NH group of donors (EC 1.5.-.-) > With oxygen as acceptor (EC 1.5.3.-)
Rhea reactions: an N-(1-deoxy-beta-D-fructopyranos-1-yl)amine + O2 + H2O = (1-deoxy-D-fructos-1-yl)amine + an aldehyde + H2O2 (RHEA:77879)
